Possible Homo sapiens genes, matched automatically to the figure's text: SRC, SP1, TF

Caption: ERα activity through genomic and nongenomic actions. Genomic activity: ERα activation upon estrogen binding (E2) or after its phosphorylation by cellular kinases following growth factor (GF) receptor stimulation allows its release from heat shock proteins (HSPs). Then, ERα translocates into the nucleus, where it binds DNA by direct (through estrogen responsive elements, EREs) or indirect mechanisms (upon binding to other transcription factors, such as AP1 or SP1, that bind DNA through serum responsive elements, SREs). Nongenomic activity: Activated ERα interacts with cellular kinases (e.g., PI3K and Src), leading to signaling pathway stimulation involving AKT or MAPK, for example, eventually resulting in transcription factor (TF) activation. All these mechanisms induce transcriptional activation or repression of the regulation of cell fate.
Paper: A Closer Look at Estrogen Receptor Mutations in Breast Cancer and Their Implications for Estrogen and Antiestrogen Responses. Léa Clusan, et al. Int J Mol Sci. 2021 Jan;22(2):756. PMC7828590, F1
Pathway figure: ERA activity through genomic and nongenomic actions
